lauroylcarnitine
Homo sapiens, Comparative Toxicogenomics Database, MeSH C091947

Effects on cell and tissue processes:
- [gypenoside affects carnitine metabolic process] which results in increased abundance of lauroylcarnitine, in Liver, Cell Line, Tumor (PMID 37604220)
